Cmtm5 (MGI:MGI:2447164)
GO-CAM causal activity model. Organism: Mus musculus.

Annotated activities:
- Cmtm5 has no recorded molecular function [no data found: GO_REF:0000015]
- Cmtm5 acts causally upstream of or within negative regulation of myoblast differentiation [mutant phenotype: PMID 23844157]